References for The Sulfate Permease (SulP) Family (TC 2.A.53)

Bai, J.P., A. Surguchev, S. Montoya, P.S. Aronson, J. Santos-Sacchi, and D. Navaratnam. (2009). Prestin's anion transport and voltage-sensing capabilities are independent. Biophys. J. 96: 3179-3186.
Bissig, M., B. Hagenbuch, B. Stieger, T. Koller, and P.J. Meier. (1994). Functional expression cloning of the canalicular sulfate transport system of rat hepatocytes. J. Biol. Chem. 269: 3017-3021.
Chang, M.H., C. Plata, K. Zandi-Nejad, A. Sindić, C.R. Sussman, A. Mercado, V. Broumand, V. Raghuram, D.B. Mount, and M.F. Romero. (2009). Slc26a9--anion exchanger, channel and Na+ transporter. J. Membr. Biol. 228: 125-140.
Chernova, M.N., L. Jiang, D.J. Friedman, R.B. Darman, H. Lohi, J. Kere, D.H. Vandorpe, and S.L. Alper. (2005). Functional comparison of mouse Slc26a6 anion exchanger with human SLC26A6 polypeptide variants. Differences in anion selectivity, regulation, and electrogenicity. J. Biol. Chem. 280: 8564-8580.
Clark, J.S., D.H. Vandorpe, M.N. Chernova, J.F. Heneghan, A.K. Stewart, and S.L. Alper. (2008). Species differences in Cl- affinity and in electrogenicity of SLC26A6-mediated oxalate/Cl- exchange correlate with the distinct human and mouse susceptibilities to nephrolithiasis. J. Physiol. 586: 1291-1306.
Detro-Dassen, S., M. Schänzler, H. Lauks, I. Martin, S.M. zu Berstenhorst, D. Nothmann, D. Torres-Salazar, P. Hidalgo, G. Schmalzing, and C. Fahlke. (2008). Conserved dimeric subunit stoichiometry of SLC26 multifunctional anion exchangers. J. Biol. Chem. 283(7): 4177-4188.
Dorwart, M.R., N. Shcheynikov, J.M. Baker, J.D. Forman-Kay, S. Muallem, and P.J. Thomas. (2008). Congenital chloride-losing diarrhea causing mutations in the STAS domain result in misfolding and mistrafficking of SLC26A3. J. Biol. Chem. 283: 8711-8722.
Felce, J. and M.H. Saier, Jr. (2005). Carbonic anhydrases fused to anion transporters of the SulP family: evidence for a novel type of bicarbonate transporter. J. Mol. Microbiol. Biotechnol. 8: 169-176.
Fitzpatrick, K.L., S.D. Tyerman, and B.N. Kaiser. (2008). Molybdate transport through the plant sulfate transporter SHST1. FEBS Lett. 582: 1508-1513.
Hastbacka, J., A. De La Chapelle, M.M. Mahtani, G. Clines, M.P. Reeve-Daly, M. Daly, B.A. Hamilton, K. Kusumi, B. Trivedi, A. Weaver, A. Coloma, M. Lovett, A. Buckler, I. Kaitila, and E.S. Landers. (1994). The diastrophic dysplasia gene encodes a novel sulfate transporter: positional cloning by fine-structure linkage disequilibrium mapping. Cell 78: 1073-1087.
Hastbacka, J., A. Superti-Furga, W.R. Wilcox, D.L. Rimoin, D.H. Cohn, and E.S. Landers. (1996) Atelosteogenesis type II is caused by mutations in the diastrophic dysplasia sulfate-transporter gene (DTDST): evidence for a phenotypic series involving three chondrodysplasias. Am. J. Hum. Genet. 58: 255-262.
Jiang, Z., I.I. Grichtchenko, W.F. Boron, and P.S. Aronson. (2002). Specificity of anion exhange mediated by mouse Slc26a6. J. Biol. Chem. 277: 33963-33967.
Ketter, J.S., G. Jarai, Y.H. Fu, and G.A. Marzluf. (1991). Nucleotide sequence, messenger RNA stability, and DNA recognition elements of cys-14, the structural gene for sulfate permease II in Neurospora crassa. J. Biochem. 30: 1780-1787.
Kim, K.H., N. Shcheynikov, Y. Wang, and S. Muallem. (2005). SLC26A7 is a Cl- channel regulated by intracellular pH. J. Biol. Chem. 280: 6463-6470.
Liberman, M.C., J. Gao, D.Z.Z. He, X. Wu, S. Jia, and J. Zuo. (2002). Prestin is required for electromotility of the outer hair cell and for the cochlear amplifier. Nature 419: 300-304.
Lohi, H., M. Kujala, S. Mäkela, E. Lehtonen, M. Kestilä, U. Saarialho-Kere, D. Markovich, and J. Kere. (2002). Functional characterization of three novel tissue-specific anion exchangers SLC26A7, -A8, and -A9. J. Biol. Chem. 277: 14246-14254.
Ludwig, J., D. Oliver, G. Frank, N. Klöcker, A.W. Gummer, and B. Fakler. (2001). Reciprocal electromechanical properties of rat prestin: the motor molecule from rat outer hair cells. Proc. Natl. Acad. Sci. USA 98: 4178-4183.
Maeda, S., Sugita, C., Sugita, M., and Omata, T. (2006). Latent nitrate transport activity of a novel sulfate permease-like protein of the cyanobacterium Synechococcus elongatus. J. Biol Chem. 281: 5869-5876.
Melvin, J.E., K. Park, L. Richardson, P.J. Schultheis, and G.E. Shull. (1999). Mouse down-regulated in adenoma (DRA) is an intestinal Cl-/HCO3- exchanger and is up-regulated in colon of mice lacking the NHE3 Na+/H+ exchanger. J. Biol. Chem. 274: 22855-22861.
Moseley, R.H., P. Höglund, G.D. Wu, D.G. Silberg, S. Haila, A. de la Chapelle, C. Holmberg, and J. Kere. (1999). Downregulated in adenoma gene encodes a chloride transporter defective in congenital chloride diarrhea. Am. J. Physiol. 276: G185-192.
Ohana, E., D. Yang, N. Shcheynikov, and S. Muallem. (2008). Diverse transport modes by the Solute Carrier 26 family of anion transporters. J. Physiol. [Epub: Ahead of Print]
Oliver, D., D.Z.Z. He, N. Klöcker, J. Ludwig, U. Schulte, S. Waldegger, J.P. Ruppersberg, P. Dallos, and B. Fakler. (2001). Intracellular anions as the voltage sensor of prestin, the outer hair cell motor protein. Science 292: 2340-2343.
Price, G.D., F.J. Woodger, M.R. Badger, S.M. Howitt, and L. Tucker. (2004). Identification of a SulP-type bicarbonate transporter in marine cyanobacteria. Proc. Natl. Acad. Sci. USA 101: 18228-18233.
Rouached, H., M. Wirtz, R. Alary, R. Hell, A.B. Arpat, J.C. Davidian, P. Fourcroy, and P. Berthomieu. (2008). Differential Regulation of the Expression of Two High-Affinity Sulfate Transporters, SULTR1.1 and SULTR1.2, in Arabidopsis. Plant Physiol. 147: 897-911.
Royaux, I.E., S.M. Wall, L.P. Karniski, L.A. Everett, K. Suzuki, M.A. Knepper, and E.D. Green. (2001). Pendrin, encoded by the Pendred syndrome gene, resides in the apical region of renal intercalated cells and mediates bicarbonate secretion. Proc. Natl. Acad. Sci. USA 98: 4221-4226.
Saier, M.H., Jr., B.H. Eng, S. Fard, J. Garg, D.A. Haggerty, W.J. Hutchinson, D.L. Jack, E.C. Lai, H.J. Liu, D.P. Nusinew, A.M. Omar, S.S. Pao, I.T. Paulsen, J.A. Quan, M. Sliwinski, T.-T. Tseng, S. Wachi, and G.B. Young. (1999). Phylogenetic characterization of novel transport protein families revealed by genome analyses. Biochim. Biophys. Acta 1422: 1-56.
Schaechinger, T.J., and D. Oliver. (2007). Nonmammalian orthologs of prestin (SLC26A5) are electrogenic divalent/chloride anion exchangers. Proc. Natl. Acad. Sci. U.S.A. 104: 7693-7698.
Schweinfest, C.W., D.D. Spyropoulos, K.W. Henderson, J.H. Kim, J.M Chapman, S. Barone, R.T. Worrell, Z. Wang, and M. Soleimani. (2006). slc26a3 (dra)-deficient mice display chloride-losing diarrhea, enhanced colonic proliferation, and distinct up-regulation of ion transporters in the colon. J. Biol. Chem. 281: 37962-37971.
Shcheynikov, N., Y. Wang, M. Park, S.B. Ko, M. Dorwart, S. Naruse, P.J. Thomas, and S. Muallem. (2006). Coupling modes and stoichiometry of Cl- -/HCO3- exchange by slc26a3 and slc26a6. J Gen Physiol 127: 511-24.
Shelden, M.C., S.M. Howitt, and G.D. Price. (2010). Membrane topology of the cyanobacterial bicarbonate transporter, BicA, a member of the SulP (SLC26A) family. Mol. Membr. Biol. 27: 12-23.
Shibagaki, N. and A.R. Grossman. (2006). The role of the STAS domain in the function and biogenesis of a sulfate transporter as probed by random mutagenesis. J. Biol. Chem. 281: 22964-22973.
Smith, F.W., M.J. Hawkesford, I.M. Prosser, and D.T. Clarkson. (1995). Isolation of cDNA from Saccharomyces cerevisiae that encodes a high affinity sulfate transporter at the plasma membrane. Mol. Gen. Genet. 247: 709-715.
Smith, F.W., P.M. Ealing, M.J. Hawkesford, and D.T. Clarkson. (1995). Plant members of a family of sulfate transporters reveal functional subtypes. Proc. Natl. Acad. Sci. USA 92: 9373-9377.
Takahashi, H., N. Sasakura, M. Noji, and K. Saito. (1996). Isolation and characterization of a cDNA encoding the sulfate transporter from Arabidopsis thaliana. FEBS Lett. 392: 95-99.
Tomatsu, H., J. Takano, H. Takahashi, A. Watanabe-Takahashi, N. Shibagaki, and T. Fujiwara. (2007). An Arabidopsis thaliana high-affinity molybdate transporter required for efficient uptake of molybdate from soil. Proc. Natl. Acad. Sci. USA 104: 18807-12.
Wall, S.M., and V. Pech. (2008). The interaction of pendrin and the epithelial sodium channel in blood pressure regulation. Curr. Opin. Nephrol. Hypertens. 17: 18-24.